MNXR111643: R08062

Reaction: H(+) (MNXM1) + N(6)-(dimethylallyl)adenosine 5'-phosphate (MNXM2134) + phosphate (MNXM9) = N(6)-(dimethylallyl)adenosine 5'-diphosphate (MNXM2845) + H2O (WATER)
Mass and charge balanced.
Compounds:
- H(+) (MNXM1; mnx:PROTON), H, charge 1, SMILES [H+]
- N(6)-(dimethylallyl)adenosine 5'-phosphate (MNXM2134; chebi:57526), C15H20N5O7P, charge -2, SMILES CC(C)=CCNC1=NC=NC2=C1N=CN2[C@@H]1O[C@H](COP(=O)([O-])[O-])[C@@H](O)[C@H]1O
- phosphate (MNXM9; chebi:43474), HO4P, charge -2, SMILES [H]OP(=O)([O-])[O-]
- N(6)-(dimethylallyl)adenosine 5'-diphosphate (MNXM2845; chebi:73533), C15H20N5O10P2, charge -3, SMILES CC(C)=CCNC1=NC=NC2=C1N=CN2[C@@H]1O[C@H](COP(=O)([O-])OP(=O)([O-])[O-])[C@@H](O)[C@H]1O
- H2O (WATER; mnx:WATER), H2O, charge 0, SMILES [H]O[H]

The same reaction in each source database:
- KEGG R08062: Isopentenyladenosine-5'-diphosphate + H2O <=> N6-(delta2-Isopentenyl)-adenosine 5'-monophosphate + Orthophosphate
- MetaCyc RXN-4311: N6-(Delta2-isopentenyl)-adenosine 5'-diphosphate + H2O = H+ + N6-prenyladenosine 5'-phosphate + phosphate
- ModelSEED rxn07851 (R08062): H2O + Isopentenyl-ADP = Phosphate + 2 H+ + Isopentenyl-AMP
- ModelSEED rxn32891 (RXN-4311; rxn1155_p): H2O + Isopentenyl-ADP = Phosphate + 2 H+ + Isopentenyl-AMP
